RHEA:24440: ABC-type phosphate transporter (part 1 of 2)

Enzyme classification: EC 7.3.2.1, ABC-type phosphate transporter
Equation: phosphate(out) + ATP + H2O = ADP + 2 phosphate(in) + H(+)
Left side:
- phosphate [hydrogenphosphate] (outside): CHEBI:43474; formula HO4P, charge -2; SMILES O=P([O-])([O-])O
- ATP [ATP(4−)]: CHEBI:30616; formula C10H12N5O13P3, charge -4; SMILES Nc1ncnc2c1ncn2[C@@H]1O[C@H](COP(=O)([O-])OP(=O)([O-])OP(=O)([O-])[O-])[C@@H](O)[C@H]1O
- H2O [water]: CHEBI:15377; formula H2O, charge 0; SMILES O
Right side:
- ADP [ADP(3−)]: CHEBI:456216; formula C10H12N5O10P2, charge -3; SMILES Nc1ncnc2c1ncn2[C@@H]1O[C@H](COP(=O)([O-])OP(=O)([O-])[O-])[C@@H](O)[C@H]1O
- H(+) [hydron]: CHEBI:15378; formula H, charge 1; SMILES [H+]
- 2 x phosphate [hydrogenphosphate] (inside): CHEBI:43474; formula HO4P, charge -2; SMILES O=P([O-])([O-])O
Reaction SMILES (left to right): O=P([O-])([O-])O.NC1=NC=NC2=C1N=CN2[C@@H]1O[C@H](COP(=O)([O-])OP(=O)([O-])OP(=O)([O-])[O-])[C@@H](O)[C@H]1O.[H]O[H]>>NC1=NC=NC2=C1N=CN2[C@@H]1O[C@H](COP(=O)([O-])OP(=O)([O-])[O-])[C@@H](O)[C@H]1O.O=P([O-])([O-])O.O=P([O-])([O-])O.[H+]
Status: approved, transport across a membrane, chemically balanced.
Gene Ontology function: GO:0015415 ATPase-coupled phosphate ion transmembrane transporter activity
Cross-references: EcoCyc ABC-27-RXN; MetaCyc ABC-27-RXN

Enzymes curated in Swiss-Prot (381 proteins, 303 organisms):
- Acinetobacter baylyi (strain ATCC 33305 / BD413 / ADP1): pstB, Phosphate import ATP-binding protein PstB (Q6FCW7; by sequence model)
- Aeropyrum pernix (strain ATCC 700893 / DSM 11879 / JCM 9820 / NBRC 100138 / K1): pstB, Phosphate import ATP-binding protein PstB (Q9YG51; by sequence model)
- Agrobacterium fabrum (strain C58 / ATCC 33970) (Agrobacterium tumefaciens (strain C58)): pstB, Phosphate import ATP-binding protein PstB (Q8UI76; by sequence model)
- Albidiferax ferrireducens (strain ATCC BAA-621 / DSM 15236 / T118) (Rhodoferax ferrireducens): pstB, Phosphate import ATP-binding protein PstB (Q221H2; by sequence model)
- Alcaligenes faecalis: pstB, Phosphate import ATP-binding protein PstB (Q6WB51; by sequence model)
- Alcanivorax borkumensis (strain ATCC 700651 / DSM 11573 / NCIMB 13689 / SK2): pstB, Phosphate import ATP-binding protein PstB (Q0VL18; by sequence model)
- Aliivibrio fischeri (strain ATCC 700601 / ES114) (Vibrio fischeri): pstB2, Phosphate import ATP-binding protein PstB 2 (Q5E3B8; by sequence model); pstB1, Phosphate import ATP-binding protein PstB 1 (Q5E4D8; by sequence model)
- Alkalilimnicola ehrlichii (strain ATCC BAA-1101 / DSM 17681 / MLHE-1): pstB, Phosphate import ATP-binding protein PstB (Q0A9K1; by sequence model)
- Anaeromyxobacter dehalogenans (strain 2CP-C): pstB, Phosphate import ATP-binding protein PstB (Q2IGQ6; by sequence model)
- Aquifex aeolicus (strain VF5): pstB, Phosphate import ATP-binding protein PstB (O67154; by sequence model)
- Archaeoglobus fulgidus (strain ATCC 49558 / DSM 4304 / JCM 9628 / NBRC 100126 / VC-16): pstB, Phosphate import ATP-binding protein PstB (O28912; by sequence model)
- Aromatoleum aromaticum (strain DSM 19018 / LMG 30748 / EbN1) (Azoarcus sp. (strain EbN1)): pstB, Phosphate import ATP-binding protein PstB (Q5P1F3; by sequence model)
- Bacillus anthracis: pstB, Phosphate import ATP-binding protein PstB (Q81LW6; by sequence model)
- Bacillus cereus (strain ATCC 10987 / NRS 248): pstB, Phosphate import ATP-binding protein PstB (Q730R7; by sequence model)
- Bacillus cereus (strain ATCC 14579 / DSM 31 / CCUG 7414 / JCM 2152 / NBRC 15305 / NCIMB 9373 / NCTC 2599 / NRRL B-3711): pstB, Phosphate import ATP-binding protein PstB (Q818I7; by sequence model)
- Bacillus cereus (strain ZK / E33L): pstB, Phosphate import ATP-binding protein PstB (Q634R8; by sequence model)
- Bacillus licheniformis (strain ATCC 14580 / DSM 13 / JCM 2505 / CCUG 7422 / NBRC 12200 / NCIMB 9375 / NCTC 10341 / NRRL NRS-1264 / Gibson 46): pstB2, Phosphate import ATP-binding protein PstB 2 (Q65HB9; by sequence model); pstB1, Phosphate import ATP-binding protein PstB 1 (Q65HC0; by sequence model)
- Bacillus subtilis (strain 168): pstB2, Phosphate import ATP-binding protein PstB 2 (P46341; by sequence model); pstB1, Phosphate import ATP-binding protein PstB 1 (P46342; by sequence model)
- Bacillus thuringiensis subsp. konkukian (strain 97-27): pstB, Phosphate import ATP-binding protein PstB (Q6HDP8; by sequence model)
- Bacteroides fragilis (strain ATCC 25285 / DSM 2151 / CCUG 4856 / JCM 11019 / LMG 10263 / NCTC 9343 / Onslow / VPI 2553 / EN-2): pstB, Phosphate import ATP-binding protein PstB (Q5LBQ4; by sequence model)
- Bacteroides fragilis (strain YCH46): pstB, Phosphate import ATP-binding protein PstB (Q64SM5; by sequence model)
- Bacteroides thetaiotaomicron (strain ATCC 29148 / DSM 2079 / JCM 5827 / CCUG 10774 / NCTC 10582 / VPI-5482 / E50): pstB, Phosphate import ATP-binding protein PstB (Q8A853; by sequence model)
- Bartonella henselae (strain ATCC 49882 / DSM 28221 / CCUG 30454 / Houston 1) (Rochalimaea henselae): pstB, Phosphate import ATP-binding protein PstB (Q6G4T6; by sequence model)
- Bartonella quintana (strain Toulouse) (Rochalimaea quintana): pstB, Phosphate import ATP-binding protein PstB (Q6G0L7; by sequence model)
- Bdellovibrio bacteriovorus (strain ATCC 15356 / DSM 50701 / NCIMB 9529 / HD100): pstB, Phosphate import ATP-binding protein PstB (Q6MMH0; by sequence model)
- Bifidobacterium longum (strain NCC 2705): pstB, Phosphate import ATP-binding protein PstB (Q8G7F4; by sequence model)
- Bordetella avium (strain 197N): pstB, Phosphate import ATP-binding protein PstB (Q2KVN7; by sequence model)
- Bordetella bronchiseptica (strain ATCC BAA-588 / NCTC 13252 / RB50) (Alcaligenes bronchisepticus): pstB, Phosphate import ATP-binding protein PstB (Q7WMC3; by sequence model)
- Bordetella parapertussis (strain 12822 / ATCC BAA-587 / NCTC 13253): pstB, Phosphate import ATP-binding protein PstB (Q7W8Q6; by sequence model)
- Bordetella pertussis (strain Tohama I / ATCC BAA-589 / NCTC 13251): pstB, Phosphate import ATP-binding protein PstB (Q7VZ66; by sequence model)
- Borrelia garinii subsp. bavariensis (strain ATCC BAA-2496 / DSM 23469 / PBi) (Borreliella bavariensis): pstB, Phosphate import ATP-binding protein PstB (Q662E6; by sequence model)
- Borreliella afzelii (strain PKo) (Borrelia afzelii): pstB, Phosphate import ATP-binding protein PstB (Q0SNU4; by sequence model)
- Borreliella burgdorferi (strain ATCC 35210 / DSM 4680 / CIP 102532 / B31) (Borrelia burgdorferi): pstB, Phosphate import ATP-binding protein PstB (O51236; by sequence model)
- Bradyrhizobium diazoefficiens (strain JCM 10833 / BCRC 13528 / IAM 13628 / NBRC 14792 / USDA 110): pstB, Phosphate import ATP-binding protein PstB (Q89VF2; by sequence model)
- Brucella abortus (strain 2308): pstB, Phosphate import ATP-binding protein PstB (Q2YQT8; by sequence model)
- Brucella abortus biovar 1 (strain 9-941): pstB, Phosphate import ATP-binding protein PstB (Q57AC2; by sequence model)
- Brucella melitensis biotype 1 (strain ATCC 23456 / CCUG 17765 / NCTC 10094 / 16M): pstB, Phosphate import ATP-binding protein PstB (P63361; by sequence model)
- Brucella suis biovar 1 (strain 1330): pstB, Phosphate import ATP-binding protein PstB (P63362; by sequence model)
- Burkholderia lata (strain ATCC 17760 / DSM 23089 / LMG 22485 / NCIMB 9086 / R18194 / 383): pstB, Phosphate import ATP-binding protein PstB (Q39HM4; by sequence model)
- Burkholderia mallei (strain ATCC 23344): pstB, Phosphate import ATP-binding protein PstB (Q62L74; by sequence model)
- Burkholderia orbicola (strain AU 1054): pstB, Phosphate import ATP-binding protein PstB (Q1BXC3; by sequence model)
- Burkholderia pseudomallei (strain 1710b): pstB, Phosphate import ATP-binding protein PstB (Q3JTS8; by sequence model)
- Burkholderia pseudomallei (strain K96243): pstB, Phosphate import ATP-binding protein PstB (Q63V79; by sequence model)
- Burkholderia sp: pstB, Phosphate import ATP-binding protein PstB (Q9XBG1; by sequence model)
- Burkholderia thailandensis (strain ATCC 700388 / DSM 13276 / CCUG 48851 / CIP 106301 / E264): pstB, Phosphate import ATP-binding protein PstB (Q2SUW7; by sequence model)
- Caldanaerobacter subterraneus subsp. tengcongensis (strain DSM 15242 / JCM 11007 / NBRC 100824 / MB4) (Thermoanaerobacter tengcongensis): pstB2, Phosphate import ATP-binding protein PstB 2 (Q8R9I2; by sequence model); pstB1, Phosphate import ATP-binding protein PstB 1 (Q8RCU0; by sequence model)
- Campylobacter jejuni (strain RM1221): pstB, Phosphate import ATP-binding protein PstB (Q5HVF4; by sequence model)
- Campylobacter jejuni subsp. jejuni serotype O:2 (strain ATCC 700819 / NCTC 11168): pstB, Phosphate import ATP-binding protein PstB (Q9PHQ1; by sequence model)
- Carboxydothermus hydrogenoformans (strain ATCC BAA-161 / DSM 6008 / Z-2901): pstB, Phosphate import ATP-binding protein PstB (Q3AAA4; by sequence model)
- Caulobacter vibrioides (strain ATCC 19089 / CIP 103742 / CB 15) (Caulobacter crescentus): pstB, Phosphate import ATP-binding protein PstB (P0CAT6; by sequence model)
- Caulobacter vibrioides (strain NA1000 / CB15N) (Caulobacter crescentus): pstB, Phosphate import ATP-binding protein PstB (B8GYG4; by sequence model)
- Cereibacter sphaeroides (strain ATCC 17023 / DSM 158 / JCM 6121 / CCUG 31486 / LMG 2827 / NBRC 12203 / NCIMB 8253 / ATH 2.4.1.) (Rhodobacter sphaeroides): pstB, Phosphate import ATP-binding protein PstB (Q3J376; by sequence model)
- Chelativorans sp. (strain BNC1): pstB, Phosphate import ATP-binding protein PstB (Q11DN5; by sequence model)
- Chlorobaculum tepidum (strain ATCC 49652 / DSM 12025 / NBRC 103806 / TLS) (Chlorobium tepidum): pstB, Phosphate import ATP-binding protein PstB (Q8KDZ5; by sequence model)
- Chlorobium chlorochromatii (strain CaD3): pstB, Phosphate import ATP-binding protein PstB (Q3ATA4; by sequence model)
- Chlorobium luteolum (strain DSM 273 / BCRC 81028 / 2530) (Pelodictyon luteolum): pstB, Phosphate import ATP-binding protein PstB (Q3B3H7; by sequence model)
- Chromobacterium violaceum (strain ATCC 12472 / DSM 30191 / JCM 1249 / CCUG 213 / NBRC 12614 / NCIMB 9131 / NCTC 9757 / MK): pstB, Phosphate import ATP-binding protein PstB (Q7NZI7; by sequence model)
- Chromohalobacter israelensis (strain ATCC BAA-138 / DSM 3043 / CIP 106854 / NCIMB 13768 / 1H11) (Chromohalobacter salexigens): pstB2, Phosphate import ATP-binding protein PstB 2 (Q1QSE9; by sequence model); pstB1, Phosphate import ATP-binding protein PstB 1 (Q1QXH6; by sequence model)
- Clostridioides difficile (strain 630) (Peptoclostridium difficile): pstB, Phosphate import ATP-binding protein PstB (Q180A5; by sequence model)
- Clostridium acetobutylicum (strain ATCC 824 / DSM 792 / JCM 1419 / IAM 19013 / LMG 5710 / NBRC 13948 / NRRL B-527 / VKM B-1787 / 2291 / W): pstB, Phosphate import ATP-binding protein PstB (Q97IE0; by sequence model)
- Clostridium perfringens (strain 13 / Type A): pstB, Phosphate import ATP-binding protein PstB (Q8XMP8; by sequence model)
- Clostridium perfringens (strain ATCC 13124 / DSM 756 / JCM 1290 / NCIMB 6125 / NCTC 8237 / Type A): pstB, Phosphate import ATP-binding protein PstB (Q0TTG6; by sequence model)
- Clostridium perfringens (strain SM101 / Type A): pstB, Phosphate import ATP-binding protein PstB (Q0SVB6; by sequence model)
- Clostridium tetani (strain Massachusetts / E88): pstB, Phosphate import ATP-binding protein PstB (Q895Y0; by sequence model)
- Colwellia psychrerythraea (strain 34H / ATCC BAA-681) (Vibrio psychroerythus): pstB, Phosphate import ATP-binding protein PstB (Q47Y12; by sequence model)
- Corynebacterium efficiens (strain DSM 44549 / YS-314 / AJ 12310 / JCM 11189 / NBRC 100395): pstB, Phosphate import ATP-binding protein PstB (Q8FMN9; by sequence model)
- Corynebacterium glutamicum (strain ATCC 13032 / DSM 20300 / JCM 1318 / BCRC 11384 / CCUG 27702 / LMG 3730 / NBRC 12168 / NCIMB 10025 / NRRL B-2784 / 534): pstB, Phosphate import ATP-binding protein PstB (Q8NMK1; by sequence model)
- Corynebacterium jeikeium (strain K411): pstB, Phosphate import ATP-binding protein PstB (Q4JXC5; by sequence model)
- Cupriavidus metallidurans (strain ATCC 43123 / DSM 2839 / NBRC 102507 / CH34) (Ralstonia metallidurans): pstB, Phosphate import ATP-binding protein PstB (Q1LLB5; by sequence model)
- Cupriavidus pinatubonensis (strain JMP 134 / LMG 1197) (Cupriavidus necator (strain JMP 134)): pstB, Phosphate import ATP-binding protein PstB (Q46ZA5; by sequence model)
- Cutibacterium acnes (strain DSM 16379 / KPA171202) (Propionibacterium acnes): pstB, Phosphate import ATP-binding protein PstB (Q6AAX3; by sequence model)
- Cytophaga hutchinsonii (strain ATCC 33406 / DSM 1761 / CIP 103989 / NBRC 15051 / NCIMB 9469 / D465): pstB, Phosphate import ATP-binding protein PstB (Q11NG0; by sequence model)
- Dechloromonas aromatica (strain RCB): pstB, Phosphate import ATP-binding protein PstB (Q47A37; by sequence model)
- Dehalococcoides mccartyi (strain ATCC BAA-2266 / KCTC 15142 / 195) (Dehalococcoides ethenogenes (strain 195)): pstB, Phosphate import ATP-binding protein PstB (Q3ZA58; by sequence model)
- Dehalococcoides mccartyi (strain CBDB1): pstB, Phosphate import ATP-binding protein PstB (Q3ZWN4; by sequence model)
- Deinococcus geothermalis (strain DSM 11300 / CIP 105573 / AG-3a): pstB, Phosphate import ATP-binding protein PstB (Q1J0N0; by sequence model)
- Deinococcus radiodurans (strain ATCC 13939 / DSM 20539 / JCM 16871 / CCUG 27074 / LMG 4051 / NBRC 15346 / NCIMB 9279 / VKM B-1422 / R1): pstB, Phosphate import ATP-binding protein PstB (Q9RYZ3; by sequence model)
- Desulfitobacterium hafniense (strain Y51): pstB, Phosphate import ATP-binding protein PstB (Q24PY8; by sequence model)
- Desulfotalea psychrophila (strain LSv54 / DSM 12343): pstB, Phosphate import ATP-binding protein PstB (Q6AM16; by sequence model)
- Edwardsiella tarda: pstB, Phosphate import ATP-binding protein PstB (Q9AML4; by sequence model)
- Ehrlichia ruminantium (strain Gardel): pstB, Phosphate import ATP-binding protein PstB (Q5FFT1; by sequence model)
- Ehrlichia ruminantium (strain Welgevonden): pstB, Phosphate import ATP-binding protein PstB (Q5HAV5; by sequence model)
- Enterobacter cloacae: pstB, Phosphate import ATP-binding protein PstB (O32487; by sequence model)
- Enterococcus faecalis (strain ATCC 700802 / V583): pstB2, Phosphate import ATP-binding protein PstB 2 (Q834B3; by sequence model); pstB1, Phosphate import ATP-binding protein PstB 1 (Q834B4; by sequence model)
- Escherichia coli (strain K12): pstB, Phosphate import ATP-binding protein PstB (P0AAH0; by sequence model)
- Escherichia coli (strain UTI89 / UPEC): pstB, Phosphate import ATP-binding protein PstB (Q1R4L0; by sequence model)
- Escherichia coli O157:H7: pstB, Phosphate import ATP-binding protein PstB (P0AAH2; by sequence model)
- Escherichia coli O6:H1 (strain CFT073 / ATCC 700928 / UPEC): pstB, Phosphate import ATP-binding protein PstB (P0AAH1; by sequence model)
- Escherichia coli O6:K15:H31 (strain 536 / UPEC): pstB, Phosphate import ATP-binding protein PstB (Q0TAY4; by sequence model)
- Frankia casuarinae (strain DSM 45818 / CECT 9043 / HFP020203 / CcI3): pstB, Phosphate import ATP-binding protein PstB (Q2J534; by sequence model)
- Geobacillus kaustophilus (strain HTA426): pstB, Phosphate import ATP-binding protein PstB (Q5KX47; by sequence model)
- Geobacter metallireducens (strain ATCC 53774 / DSM 7210 / GS-15): pstB, Phosphate import ATP-binding protein PstB (Q39S52; by sequence model)
- Geobacter sulfurreducens (strain ATCC 51573 / DSM 12127 / PCA): pstB, Phosphate import ATP-binding protein PstB (Q74E68; by sequence model)
- Gloeobacter violaceus (strain ATCC 29082 / PCC 7421): pstB2, Phosphate import ATP-binding protein PstB 2 (Q7NNG3; by sequence model); pstB1, Phosphate import ATP-binding protein PstB 1 (Q7NPP4; by sequence model)
- Gluconobacter oxydans (strain 621H) (Gluconobacter suboxydans): pstB, Phosphate import ATP-binding protein PstB (Q5FT15; by sequence model)
- Granulibacter bethesdensis (strain ATCC BAA-1260 / CGDNIH1): pstB, Phosphate import ATP-binding protein PstB (Q0BTP1; by sequence model)
- Haemophilus influenzae (strain 86-028NP): pstB, Phosphate import ATP-binding protein PstB (Q4QK92; by sequence model)
- Hahella chejuensis (strain KCTC 2396): pstB, Phosphate import ATP-binding protein PstB (Q2SNX4; by sequence model)
- Halalkalibacterium halodurans (strain ATCC BAA-125 / DSM 18197 / FERM 7344 / JCM 9153 / C-125) (Bacillus halodurans): pstB, Phosphate import ATP-binding protein PstB (Q9K8L5; by sequence model)
- Haloarcula marismortui (strain ATCC 43049 / DSM 3752 / JCM 8966 / VKM B-1809) (Halobacterium marismortui): pstB2, Phosphate import ATP-binding protein PstB 2 (Q5V0G3; by sequence model); pstB1, Phosphate import ATP-binding protein PstB 1 (Q5V225; by sequence model)
- Halobacterium salinarum (strain ATCC 700922 / JCM 11081 / NRC-1) (Halobacterium halobium): pstB2, Phosphate import ATP-binding protein PstB 2 (Q9HML8; by sequence model); pstB1, Phosphate import ATP-binding protein PstB 1 (Q9HS13; by sequence model)
- Haloquadratum walsbyi (strain DSM 16790 / HBSQ001): pstB, Phosphate import ATP-binding protein PstB (Q18K56; by sequence model)
- Heliobacterium mobile (Heliobacillus mobilis): pstB, Phosphate import ATP-binding protein PstB (Q8GDV4; by sequence model)
- Hydrogenovibrio crunogenus (strain DSM 25203 / XCL-2) (Thiomicrospira crunogena): pstB, Phosphate import ATP-binding protein PstB (Q31I88; by sequence model)
- Hyphomonas neptunium (strain ATCC 15444): pstB, Phosphate import ATP-binding protein PstB (Q0C0L5; by sequence model)
- Idiomarina loihiensis (strain ATCC BAA-735 / DSM 15497 / L2-TR): pstB, Phosphate import ATP-binding protein PstB (Q5QVB0; by sequence model)
- Jannaschia sp. (strain CCS1): pstB, Phosphate import ATP-binding protein PstB (Q28Q03; by sequence model)
- Koribacter versatilis (strain Ellin345): pstB, Phosphate import ATP-binding protein PstB (Q1IMC7; by sequence model)
- Lactiplantibacillus plantarum (strain ATCC BAA-793 / NCIMB 8826 / WCFS1) (Lactobacillus plantarum): pstB2, Phosphate import ATP-binding protein PstB 2 (Q88YK7; by sequence model); pstB1, Phosphate import ATP-binding protein PstB 1 (Q88YK8; by sequence model)
- Lactobacillus acidophilus (strain ATCC 700396 / NCK56 / N2 / NCFM): pstB2, Phosphate import ATP-binding protein PstB 2 (Q5FM17; by sequence model); pstB1, Phosphate import ATP-binding protein PstB 1 (Q5FM18; by sequence model)
- Lactobacillus delbrueckii subsp. bulgaricus (strain ATCC 11842 / DSM 20081 / BCRC 10696 / JCM 1002 / NBRC 13953 / NCIMB 11778 / NCTC 12712 / WDCM 00102 / Lb 14): pstB, Phosphate import ATP-binding protein PstB (Q1GAD3; by sequence model)
- Lactobacillus johnsonii (strain CNCM I-12250 / La1 / NCC 533): pstB2, Phosphate import ATP-binding protein PstB 2 (Q74KF8; by sequence model); pstB1, Phosphate import ATP-binding protein PstB 1 (Q74KF9; by sequence model)
- Lactococcus lactis subsp. lactis (strain IL1403) (Streptococcus lactis): pstB2, Phosphate import ATP-binding protein PstB 2 (Q9CEW7; by sequence model); pstB1, Phosphate import ATP-binding protein PstB 1 (Q9CEW8; by sequence model)
- Latilactobacillus sakei subsp. sakei (strain 23K) (Lactobacillus sakei subsp. sakei): pstB2, Phosphate import ATP-binding protein PstB 2 (Q38YC1; by sequence model); pstB1, Phosphate import ATP-binding protein PstB 1 (Q38YC2; by sequence model)
- Leifsonia xyli subsp. xyli (strain CTCB07): pstB, Phosphate import ATP-binding protein PstB (Q6ADG4; by sequence model)
- Ligilactobacillus salivarius (strain UCC118) (Lactobacillus salivarius): pstB2, Phosphate import ATP-binding protein PstB 2 (Q1WUX1; by sequence model); pstB1, Phosphate import ATP-binding protein PstB 1 (Q1WUX2; by sequence model)
- Listeria innocua serovar 6a (strain ATCC BAA-680 / CLIP 11262): pstB1, Phosphate import ATP-binding protein PstB 1 (P63364; by sequence model); pstB2, Phosphate import ATP-binding protein PstB 2 (Q927Z7; by sequence model)
- Listeria monocytogenes serotype 4b (strain F2365): pstB2, Phosphate import ATP-binding protein PstB 2 (Q71WT2; by sequence model); pstB1, Phosphate import ATP-binding protein PstB 1 (Q71WT3; by sequence model)
- Listeria monocytogenes serovar 1/2a (strain ATCC BAA-679 / EGD-e): pstB1, Phosphate import ATP-binding protein PstB 1 (P63363; by sequence model); pstB2, Phosphate import ATP-binding protein PstB 2 (Q8Y4E9; by sequence model)
- Malacoplasma penetrans (strain HF-2) (Mycoplasma penetrans): pstB, Phosphate import ATP-binding protein PstB (Q8EUJ1; by sequence model)
- Maricaulis maris (strain MCS10) (Caulobacter maris): pstB, Phosphate import ATP-binding protein PstB (Q0ASG3; by sequence model)
- Mesoplasma florum (strain ATCC 33453 / NBRC 100688 / NCTC 11704 / L1) (Acholeplasma florum): pstB, Phosphate import ATP-binding protein PstB (Q6F1N1; by sequence model)
- Mesorhizobium japonicum (strain LMG 29417 / CECT 9101 / MAFF 303099) (Mesorhizobium loti (strain MAFF 303099)): pstB, Phosphate import ATP-binding protein PstB (Q98FL5; by sequence model)
- Methanocaldococcus jannaschii (strain ATCC 43067 / DSM 2661 / JAL-1 / JCM 10045 / NBRC 100440) (Methanococcus jannaschii): pstB, Phosphate import ATP-binding protein PstB (Q58418; by sequence model)
- Methanococcoides burtonii (strain DSM 6242 / NBRC 107633 / OCM 468 / ACE-M): pstB, Phosphate import ATP-binding protein PstB (Q12XW6; by sequence model)
- Methanococcus maripaludis (strain DSM 14266 / JCM 13030 / NBRC 101832 / S2 / LL): pstB, Phosphate import ATP-binding protein PstB (Q6LY93; by sequence model)
- Methanopyrus kandleri (strain AV19 / DSM 6324 / JCM 9639 / NBRC 100938): pstB, Phosphate import ATP-binding protein PstB (Q8TUR7; by sequence model)
- Methanosarcina acetivorans (strain ATCC 35395 / DSM 2834 / JCM 12185 / C2A): pstB, Phosphate import ATP-binding protein PstB (Q8TSA8; by sequence model)
- Methanosarcina barkeri (strain Fusaro / DSM 804): pstB, Phosphate import ATP-binding protein PstB (Q46BM0; by sequence model)
- Methanosarcina mazei (strain ATCC BAA-159 / DSM 3647 / Goe1 / Go1 / JCM 11833 / OCM 88) (Methanosarcina frisia): pstB, Phosphate import ATP-binding protein PstB (Q8PVF6; by sequence model)
- Methanosphaera stadtmanae (strain ATCC 43021 / DSM 3091 / JCM 11832 / MCB-3): pstB, Phosphate import ATP-binding protein PstB (Q2NHW1; by sequence model)
- Methanospirillum hungatei JF-1 (strain ATCC 27890 / DSM 864 / NBRC 100397 / JF-1): pstB, Phosphate import ATP-binding protein PstB (Q2FTF8; by sequence model)
- Methanothermobacter thermautotrophicus (strain ATCC 29096 / DSM 1053 / JCM 10044 / NBRC 100330 / Delta H) (Methanobacterium thermoautotrophicum): pstB, Phosphate import ATP-binding protein PstB (O27764; by sequence model)
- Methylobacillus flagellatus (strain ATCC 51484 / DSM 6875 / VKM B-1610 / KT): pstB, Phosphate import ATP-binding protein PstB (Q1H377; by sequence model)
- Methylococcus capsulatus (strain ATCC 33009 / NCIMB 11132 / Bath): pstB, Phosphate import ATP-binding protein PstB (Q609Z8; by sequence model)
- Moorella thermoacetica (strain ATCC 39073 / JCM 9320): pstB, Phosphate import ATP-binding protein PstB (Q2RM86; by sequence model)
- Mycobacterium bovis (strain ATCC BAA-935 / AF2122/97): pstB2, Phosphate import ATP-binding protein PstB 2 (Q7U0Z9; by sequence model); pstB1, Phosphate import ATP-binding protein PstB 1 (Q7U172; by sequence model)
- Mycobacterium intracellulare: pstB, Phosphate import ATP-binding protein PstB (Q49588; by sequence model)
- Mycobacterium leprae (strain TN): pstB, Phosphate import ATP-binding protein PstB (Q50046; by sequence model)
- Mycobacterium sp. (strain MCS): pstB, Phosphate import ATP-binding protein PstB (Q1B3B4; by sequence model)
- Mycobacterium tuberculosis (strain ATCC 25618 / H37Rv): pstB2, Phosphate import ATP-binding protein PstB 2 (P9WQK9; by sequence model); pstB1, Phosphate import ATP-binding protein PstB 1 (P9WQL1; by sequence model)
- Mycobacterium tuberculosis (strain CDC 1551 / Oshkosh): pstB2, Phosphate import ATP-binding protein PstB 2 (P9WQK8; by sequence model); pstB1, Phosphate import ATP-binding protein PstB 1 (P9WQL0; by sequence model)
- Mycolicibacterium paratuberculosis (strain ATCC BAA-968 / K-10) (Mycobacterium paratuberculosis): pstB, Phosphate import ATP-binding protein PstB (Q743D1; by sequence model)
- Mycolicibacterium smegmatis (Mycobacterium smegmatis): pstB, Phosphate import ATP-binding protein PstB (P0C560; by sequence model)
- Mycolicibacterium smegmatis (strain ATCC 700084 / mc(2)155) (Mycobacterium smegmatis): phnC, Phosphate-import ATP-binding protein PhnC (A0QQ70); pstB, Phosphate import ATP-binding protein PstB (A0R4C0; by sequence model)
- Mycoplasma capricolum subsp. capricolum (strain California kid / ATCC 27343 / NCTC 10154): pstB, Phosphate import ATP-binding protein PstB (Q2SS06; by sequence model)
- Mycoplasma mobile (strain ATCC 43663 / 163K / NCTC 11711) (Mesomycoplasma mobile): pstB, Phosphate import ATP-binding protein PstB (Q6KIS8; by sequence model)
- Mycoplasma mycoides subsp. mycoides SC (strain CCUG 32753 / NCTC 10114 / PG1): pstB, Phosphate import ATP-binding protein PstB (Q6MTC1; by sequence model)
- Mycoplasmoides gallisepticum (strain R(low / passage 15 / clone 2)) (Mycoplasma gallisepticum): pstB, Phosphate import ATP-binding protein PstB (Q7NC40; by sequence model)
- Mycoplasmoides genitalium (strain ATCC 33530 / DSM 19775 / NCTC 10195 / G37) (Mycoplasma genitalium): pstB, Phosphate import ATP-binding protein PstB (P47650; by sequence model)
- Mycoplasmoides pneumoniae (strain ATCC 29342 / M129 / Subtype 1) (Mycoplasma pneumoniae): pstB, Phosphate import ATP-binding protein PstB (P75186; by sequence model)
- Myxococcus xanthus (strain DK1622): pstB, Phosphate import ATP-binding protein PstB (Q1D320; by sequence model)
- Natronomonas pharaonis (strain ATCC 35678 / DSM 2160 / CIP 103997 / JCM 8858 / NBRC 14720 / NCIMB 2260 / Gabara) (Halobacterium pharaonis): pstB3, Phosphate import ATP-binding protein PstB 3 (Q3IM36; by sequence model); pstB2, Phosphate import ATP-binding protein PstB 2 (Q3IQI3; by sequence model); pstB1, Phosphate import ATP-binding protein PstB 1 (Q3IS07; by sequence model)
- Nitratidesulfovibrio vulgaris (strain ATCC 29579 / DSM 644 / CCUG 34227 / NCIMB 8303 / VKM B-1760 / Hildenborough) (Desulfovibrio vulgaris): pstB, Phosphate import ATP-binding protein PstB (Q72D46; by sequence model)
- Nitrobacter hamburgensis (strain DSM 10229 / NCIMB 13809 / X14): pstB, Phosphate import ATP-binding protein PstB (Q1QQH1; by sequence model)
- Nitrobacter winogradskyi (strain ATCC 25391 / DSM 10237 / CIP 104748 / NCIMB 11846 / Nb-255): pstB, Phosphate import ATP-binding protein PstB (Q3SVB5; by sequence model)
